Regulon: UME1 regulon
Organism: Saccharomyces cerevisiae S288c
Source: YEASTRACT+
Targets: 407 genes: 0 with DNA binding evidence, 407 with expression evidence, 0 with both
Sign: positive means that the factor raises the gene's expression
Systematic name: YPL139C
Product: Ume1p

Microarray analysis - wt vs TF mutant (indirect evidence; Reimand 2010, PMID 20385592). Strain S288c. Condition: YPD medium; mid-log phase. Genes positively regulated (1):
YPR158C-D

lacZ - wt vs TF mutant (indirect evidence; Pemberton 1997, PMID 9234739). Strain S288c. Condition: Solid growth medium. Genes negatively regulated (1):
IME2

Microarray analysis - WT vs TF Deletion (indirect evidence; Reimand 2010, PMID 20385592). Strain BY4741; S288C; R1158. Condition: Standard YPD conditions Dataset ewxtracted from The Longhorn Array Database (LAD). Transcription factor gene deletion. Genes positively regulated (281):
PAU8, YBR089W, FES1, OPY1, YBR137W, POP7, GPX2, HMLALPHA2, GRX1, RRP7, FUS1, PGS1, RRT12, GLT1, RDI1, QRI7, YDL094C, SLX5, PSF1, MAK21, PAA1, IPT1, SED1, SLU7, TAF12,
SWI5, SSY1, HMO1, UME6, YDR209C, AHA1, MHR1, GIC2, FCF1, YDR355C, YDR537C, YDR541C, PAU10, RAD23, SMB1, RPL22B, GYP8, MDJ1, QCR6, ERJ5, BNA6, TAN1, PEX14, CEG1, MLC1,
ARC1, USE1, MRH4, SCL1, EFM5, YGR011W, MCY1, PAC10, RRP46, SPT6, COG2, RPL24B, GTO1, RTS3, CLC1, YGR219W, YGR228W, PUP2, YGR259C, TNA1, CAB4, CWC22, PAU12, ECM34, SBP1,
OSH7, CUP1-1, CUP1-2, IGO2, CRP1, DNA2, RPN10, UBP7, TPM2, PRM5, FMC1, SEC28, ARC15, AGE2, EST3, SGN1, DSN1, YIR016W, PAU1, ERG20, PIR5, LSM1, MTC1, ASF1, COX16,
APL1, CAL4, BNA1, IME1, HXT16, YKL222C, SRY1, YRA2, MIA40, ELF1, DBR1, RPT1, MRP8, SRP21, VPH2, KTI12, YKL069W, PHD1, TFA1, MET14, NTR2, MLP1, SED5, RSC58, AFB1,
YLR041W, NFG1, MLO50, ICT1, STM1, RNH203, TOS4, HCR1, NCW2, CPR6, BNA5, YLR232W, YLR294C, BER1, LSM3, PAU4, GIM5, VRL1, FMS1, UBX4, MOT3, RCO1, VPS20, ATP25, MED11,
FDO1, FPY1, CTL1, SSO2, ADD37, HSC82, VTI1, CLN1, INP1, ERG8, TAF9, HOR7, TIF11, SCS7, YMR294W-A, PRE5, DIA1, YMR316C-A, DDI2, SNO2, SNZ2, ATP11, RFC3, PCL1, IES2,
RHO5, BNI5, IGO1, YAF9, MIC27, OCA1, RAS2, RPS7B, MKS1, YDJ1, BDP1, HHT2, SIS1, CSE2, ARC35, AGA1, YNR065C, AIF1, PAU6, PAU20, FRE7, DCP1, ZEO1, PRE6, OPI10,
RPB11, PET127, STI1, PEP12, CYC2, DBP5, RSB1, LPL1, MSA1, NRT1, CDC21, UFE1, TMA46, VPS17, MTR10, IES4, SPR1, BFR1, RPB10, RCN2, MCT1, ESA1, TRE2, RPN8, DSE3,
YOR277C, MBF1, ISW2, SNC2, YOR342C, SNX3, SCP1, NDD1, PHR1, SAM4, CUB1, APM1, HSP82, HRR25, YPL182C, AIM44, TGS1, PRM4, UME1, MRP51, RPS6A, YPL071C, RGL1, PDR12, YPL035C,
YFS1, SWI1, CMR3, LTP1, RDS3, YPR096C, TMH18, MRPL51, ANT1, RPS23B, YPR150W, TDA6, CUR1, MET16, BET2, AOS1, SAW1, YAR062W, MIX23, BNA4, PIN4, HHT1, YBR071W, HSP26, UBC4,
TEC1, POL30, AIM22, YHL009W-B, YIL080W, YPR158W-A

Microarray analysis - WT vs TF Deletion (indirect evidence; Reimand 2010, PMID 20385592). Strain BY4741; S288C; R1158. Condition: Standard YPD conditions Dataset ewxtracted from The Longhorn Array Database (LAD). Transcription factor gene deletion. Genes negatively regulated (124):
PHO3, PHO5, FTH1, PCS60, ATG22, PMP1, BSC1, HEM1, PHM6, HXT3, NHX1, PHO8, IZH1, SIT1, UTR4, PXP1, MIG3, HMF1, FCY21, AGX1, YFL006W, KEG1, PRE4, ZRT1, SUA5,
VPS73, HNM1, OLE1, CWH41, CKB1, CLD1, YGR151C, ATF2, ERV29, MUP3, YHL017W, YHR078W, CHS7, SOL3, YIL165C, ICE2, ATG36, DAN1, DOA1, YKL177W, TUL1, GRC3, YLR046C, FRE8, XYL2,
SPE4, TAG1, IDP2, YLR230W, YLR235C, YLR236C, CSC1, RSO55, YLR297W, LUG1, STE23, YLR416C, FMP27, TAF8, ZDS2, PML39, AIM33, HMG1, APT1, YML018C, YAP1, ANY1, SPO20, RCH1, IMP2,
ARG80, IOC4, YMR085W, VBA1, FOL3, LDO45, YIM2, YMR181C, RGM1, SPG5, MRE11, ZRC1, BOR1, NAR1, ALG9, NPR1, AAH1, ESBP6, YNL095C, AQR1, YNL013C, BIO3, YNR061C, YNR066C, PFK27,
SMF1, YOL118C, RRI2, IZH4, IZH2, ERP4, DCS2, GPN2, YOR292C, MCH5, DGK1, FRE3, PGC1, YIG1, UIP4, ODC1, LEE1, MRX11, ISM1, ECM23, MEP3, YBL062W, UGA2, ECM2
